ALDOA: pathway-derived functional interactions
Reactome functional interaction network. Organism: Homo sapiens.

- ALDOA is acted on by [expression control] HIF1A, JUN, NFIC, SP1.